Relations of Homo sapiens CLUHP3 in Comparative Toxicogenomics Database, through Pathway Commons

CLUHP3 is affected by (+)-catechin [PMID 24763279]; N,N-diethyl-m-toluamide [PMID 28991164]; acrylamide [PMID 32763439]; benzo[a]pyrene [PMID 27901495]; copper(II) sulfate [PMID 19549813]; dicrotophos [PMID 28302478]; fipronil [PMID 28991164]; nickel atom [PMID 23195993, 24768652]; paracetamol [PMID 26690555]; sunitinib [PMID 31533062]; valproic acid [PMID 29154799].